MNXR197769: Sirohydrochlorin dehydrogenase (NAD)

Reaction: NADH + 2 H(+) + sirohydrochlorin = Dihydrosirohydrochlorin + NAD(+)
Mass and charge balanced.
Compounds:
- NADH (MNXM10; chebi:57945), C21H27N7O14P2, charge -2, SMILES NC(=O)C1=CN([C@@H]2O[C@H](COP(=O)([O-])OP(=O)([O-])OC[C@H]3O[C@@H](N4C=NC5=C4N=CN=C5N)[C@H](O)[C@@H]3O)[C@@H](O)[C@H]2O)C=CC1
- H(+) (MNXM1; mnx:PROTON), H, charge 1, SMILES [H+]
- sirohydrochlorin (MNXM740871; chebi:58351), C42H38N4O16, charge -8, SMILES C[C@@]1(CC(=O)[O-])/C2=C/C3=C(CC(=O)[O-])C(CCC(=O)[O-])=C(/C=C4\N=C(/C=C5\N/C(=C\C(=N2)[C@H]1CCC(=O)[O-])[C@@](C)(CC(=O)[O-])[C@@H]5CCC(=O)[O-])C(CC(=O)[O-])=C4CCC(=O)[O-])N3
- Dihydrosirohydrochlorin (MNXM1372005; biggM:dscl), C42H41N4O16, charge -7, SMILES CC1(CC(=O)[O-])C2=CC3=C(CC(=O)[O-])C(CCC(=O)[O-])=C(CC4=C(CCC(=O)[O-])C(CC(=O)[O-])=C(C=C5[NH+]=C(C=C(N2)C1CCC(=O)[O-])C(C)(CC(=O)[O-])C5CCC(=O)[O-])N4)N3
- NAD(+) (MNXM8; chebi:57540), C21H26N7O14P2, charge -1, SMILES NC(=O)C1=CC=C[N+]([C@@H]2O[C@H](COP(=O)([O-])OP(=O)([O-])OC[C@H]3O[C@@H](N4C=NC5=C4N=CN=C5N)[C@H](O)[C@@H]3O)[C@@H](O)[C@H]2O)=C1
EC numbers: 1.3.1.76 (precorrin-2 dehydrogenase)

The same reaction in each source database:
- BiGG SHCHD2 (Sirohydrochlorin dehydrogenase (NAD)): H+ + Nicotinamide adenine dinucleotide - reduced + Sirohydrochlorin = Dihydrosirohydrochlorin + Nicotinamide adenine dinucleotide
- VMH SHCHD2: Nicotinamide adenine dinucleotide + dihydrosirohydrochlorin => h + Nicotinamide adenine dinucleotide - reduced + sirohydrochlorin
